a (3R)-3-hydroxy-14-methylpentadecanoyl-[acp] (cpd48469) in ModelSEED biochemistry

formula C30H56N3O10PR2S, charge 0; SMILES *[NH2+][C@@H](COP(=O)([O-])OCC(C)(C)[C@@H](O)C(=O)NCCC(=O)NCCSC(=O)C[C@H](O)CCCCCCCCCCC(C)C)C(*)=O

Synonyms: a (3R)-3-hydroxy-14-methylpentadecanoyl-[acyl-carier-protein]

MetaCyc 3-Hydroxy-14-Methylpentadecanoyl-ACPs

Consumed in:
- NADP + a (3R)-3-hydroxy-14-methylpentadecanoyl-[acp] <=> NADPH + H+ + a 14-methyl-3-oxopentadecanoyl-[acp] (rxn57731)
- a (3R)-3-hydroxy-14-methylpentadecanoyl-[acp] <=> H2O + a (2E)-14-methylpentadec-2-enoyl-[acp] (rxn58010)